Organism: Mus musculus

Ligands in cell-cell communication lists:
- Calm1 (Calmodulin-1): listed by Cain 2020, CellTalkDB; PMID 16598065
- Calm2 (Calmodulin-2): listed by Cain 2020, CellTalkDB; PMID 16598065
- Calm3 (Calmodulin-3): listed by Cain 2020, CellTalkDB; PMID 16598065

Receptor: Scn10a
Protein name: Sodium channel protein type 10 subunit alpha